Organism: Homo sapiens
Source: CORUM
Cell line: HEK293T cells
Purification: fluorescent resonance energy transfer
Reference: PMID 23462507

Subunits (2):
- HRH1 (histamine receptor H1): Histamine H1 receptor
- HRH2 (histamine receptor H2): Histamine H2 receptor

Complex: HRH1-HRH2 complex
In transfected cells, colocalization and fluorescence resonance energy transfer (FRET) microscopy assays revealed the cointernalization of the receptors with the formation of heteromers in endosomes upon their activation (PMID: 23462507).
Functions: G protein-coupled receptor internalization; histamine receptor activity; G protein-coupled receptor signaling pathway
